APBA2
Organism: Homo sapiens
Identifier: Q99767
Protein name: Amyloid-beta A4 precursor protein-binding family A member 2

Regulation collected from pathway and interaction resources:
1. APP (Amyloid-beta precursor protein) inhibits APBA2 [HINT, HPRD, IntAct, Lit-BM-17, SPIKE, Wang; PMID 12196555, 9890987, 29578633, 31413325, 12972431, 11517249]
2. Binding partners, no direction known: CLSTN1 [HINT, HPRD, IntAct, SPIKE; PMID 12972431, 17332754, 29578633]; LRP2 [HPRD, SPIKE; PMID 10827173, 16713569]; NECAB3 [BioGRID, HPRD; PMID 10833507, 12780348]; RELA [HPRD, Lit-BM-17; PMID 10777610]; USP20 [HINT, HuRI; PMID 19615732, 33961781]

Intercellular roles and location: intracellular, transmembrane